A compound

[Properties]
Formula: C19H23N3O2
Exact mass: 325.1790
Mol weight: 325.40

[Classification]
Phytochemical compounds > Alkaloids > Alkaloids derived from tryptophan and anthranilic acid > Indole alkaloids
Natural toxins > Fungal toxins > Mycotoxins > Ergot alkaloids

This compound is Ergonovine.
KEGG compound C07543
Also called: Ergometrine

[Comment]
Same as: D07905

[Cross-references]
CAS: 60-79-7
PubChem: 9746
ChEBI: 4822
KNApSAcK: C00001722
NIKKAJI: J4.806B
